Data on one enzyme class from the literature (BRENDA)
Reaction: The enzyme exhibits aminopeptidase activity and with lower efficiency deblocking activity (i.e. hydrolysis of acetylated amino acids from the N-terminus of peptides). The turnover number with Ac-Ala-Ala-Ala is 260-540fold lower compared to the activity with Ala-Ala-Ala. The turnover number with Ac-Ala-Ala is 350fold lower compared to the activity with Ala-Ala. Low hydrolytic activity for peptide substrates longer than 10 residues. The enzyme is activated by Co2+ or Zn2+. Contains 1.32 mol of Ca2+ per mol of monomer.
Substrates and products in Pyrococcus horikoshii: Ala-Ala-Ala + H2O -> Ala-Ala + L-alanine [Onoe 2002]; Ala-Ala + H2O -> L-alanine + L-alanine (the activity (turnover number) with N-acetyl-Ala-Ala is 11500fold lower compared to the activity with Ala-Ala) [Mori 2005]; Ala-Ala + H2O -> L-alanine + L-alanine (the turnover number with N-acetyl-Ala-Ala is 350fold lower compared to the activity with Ala-Ala) [Mori 2005]; Ala-Ala-Ala + H2O -> Ala-Ala + L-alanine (the activity (turnover number) with N-acetyl-Ala-Ala-Ala is 1700fold lower compared to the activity with Ala-Ala-Ala) [Mori 2005]; Ala-Ala-Ala + H2O -> Ala-Ala + L-alanine (the turnover number with N-acetyl-Ala-Ala-Ala is 540fold lower compared to the activity with Ala-Ala-Ala) [Mori 2005]; low hydrolytic activity for peptide substrates longer than 10 residues. The enzyme exhibits aminopeptidase and with lower efficiency deblocking activity (hydrolysis of acetylated amino acids from the N-terminus of peptides). No activity with Ala-Pro-Ala, D-Ala-Ala and D-Ala-D-Ala-D-Ala [Mori 2005]; low hydrolytic activity for peptide substrates longer than 10 residues. The enzyme exhibits aminopeptidase and with lower efficiency deblocking activity (hydrolysis of N-acetylated amino acids from the N-terminus of peptides). No activity with Ala-Pro-Ala, D-Ala-Ala and D-Ala-D-Ala-D-Ala [Mori 2005]; N-acetyl-Ala-Ala-Ala + H2O -> Ala-Ala + N-acetyl-L-alanine (the turnover number with N-acetyl-Ala-Ala-Ala is 540fold lower compared to the activity with Ala-Ala-Ala) [Mori 2005]; N-acetyl-L-Ala-Ala + H2O -> N-acetyl-L-alanine + L-alanine (the turnover number with N-acetyl-Ala-Ala is 350fold lower compared to the activity with Ala-Ala) [Mori 2005]; Ala-Ala + H2O -> L-alanine + L-alanine [Ando 1999]; Ala-Ala-Ala + H2O -> Ala-Ala + L-alanine (the activity (turnover number) with N-acetyl-Ala-Ala-Ala is 260fold lower compared to the activity with Ala-Ala-Ala) [Ando 1999]; Ala-Ala-Ala-Ala + H2O -> Ala-Ala-Ala + L-alanine [Ando 1999]; Ala-Ala-Ala-Ala-Ala + H2O -> Ala-Ala-Ala-Ala + L-alanine [Ando 1999]; no activity with Ala-Pro-Ala [Ando 1999]; N-acetyl-Ala-Ala-Ala + H2O -> Ala-Ala + N-acetyl-L-alanine (the activity (turnover number) with N-acetyl-Ala-Ala-Ala is 260fold lower compared to the activity with Ala-Ala-Ala) [Ando 1999]; N-acetyl-L-alanyl 4-nitroanilide + H2O -> N-acetyl-L-alanine + 4-nitroaniline [Ando 1999]; N-acetyl-L-leucyl 4-nitroanilide + H2O -> N-acetyl-L-leucine + 4-nitroaniline [Ando 1999]
Metals and ions in Pyrococcus horikoshii: Ca2+ (contains 1.32 mol of Ca2+ per mol of monomer) [Onoe 2002]; Co2+ (wild-type enzyme is strongly activated by Co2+. Activity of mutant enzymes D173N, E205Q, and E206Q is slightly increased by Co2+. Asp173, Glu205, and Glu206 participate in the catalytic activity through binding with the Co2+) [Onoe 2002]; Co2+ (activates) [Mori 2005]; Zn2+ (activates) [Mori 2005]; Ca2+ (the enzyme is chelated with one calcium ion per monomer of the protein. Removal of Ca2+ by dialysis for 12 h in 50 mM EDTA does not effect the enzyme activity, suggesting that calcium has no effect on the activity. Replacement of calcium with zinc also shows no effect on the activity) [Ando 1999]; Co2+ (activity is dependent on Co2+. 6fold increase in activity in presence of 0.5 mM Co2+) [Ando 1999]
Inhibitors (-) in Pyrococcus horikoshii: amastatin [Mori 2005]; EDTA [Mori 2005]
KM in Pyrococcus horikoshii: 3.4 mM for Ala-Ala-Ala (pH 7.5, 85°C, mutant enzyme D173N, medium containing 8 mM Co2+) [Onoe 2002]; 4.8 mM for Ala-Ala-Ala (pH 7.5, 85°C, wild-type enzyme, medium containing 2 mM Co2+) [Onoe 2002]; 7.4 mM for Ala-Ala-Ala (pH 7.5, 85°C, mutant enzyme E206Q, medium containing 8 mM Co2+) [Onoe 2002]; 8.7 mM for Ala-Ala-Ala (pH 7.5, 85°C, mutant enzyme E205Q, medium containing 8 mM Co2+) [Onoe 2002]; 10.8 mM for Ala-Ala-Ala-Ala-Ala (pH 7.5, 85°C) [Ando 1999]; 13.2 mM for Ala-Ala-Ala-Ala (pH 7.5, 85°C) [Ando 1999]; 18.2 mM for Ala-Ala-Ala (pH 7.5, 85°C) [Ando 1999]; 39.9 mM for Ala-Ala (pH 7.5, 85°C) [Ando 1999]
kcat in Pyrococcus horikoshii: 0.091 s-1 for Ala-Ala-Ala (pH 7.5, 85°C, mutant enzyme D173N, medium containing 8 mM Co2+) [Onoe 2002]; 0.093 s-1 for Ala-Ala-Ala (pH 7.5, 85°C, mutant enzyme E205Q, medium containing 8 mM Co2+) [Onoe 2002]; 0.226 s-1 for Ala-Ala-Ala (pH 7.5, 85°C, mutant enzyme E206Q, medium containing 8 mM Co2+) [Onoe 2002]; 2.08 s-1 for Ala-Ala-Ala (pH 7.5, 85°C, wild-type enzyme, medium without Co2+) [Onoe 2002]; 9.01 s-1 for Ala-Ala-Ala (pH 7.5, 85°C, wild-type enzyme, medium containing 2 mM Co2+) [Onoe 2002]; 0.022 s-1 for N-acetyl-L-alanyl 4-nitroanilide (pH 7.5, 85°C) [Ando 1999]; 0.116 s-1 for N-acetyl-L-leucyl 4-nitroanilide (pH 7.5, 85°C) [Ando 1999]; 0.18 s-1 for Ala-Ala (pH 7.5, 85°C) [Ando 1999]; 8.71 s-1 for Ala-Ala-Ala (pH 7.5, 85°C) [Ando 1999]
Function in Pyrococcus horikoshii: physiological function (Pyrococcus horikoshii has three similar aminopeptidases with deblocking activity. These enzymes appear to play important roles in hydrolyzing small peptides in Pyrococcus horikoshii cells) [Mori 2005]
Variants in Pyrococcus horikoshii: D173N (Km-value for Ala-Ala-Ala is not significantly different from the KM-value for the wild-type enzyme, kcat is significantly reduced) [Onoe 2002]; E205Q (Km-value for Ala-Ala-Ala is not significantly different from the KM-value for the wild-type enzyme, kcat is significantly reduced) [Onoe 2002]; E206Q (Km-value for Ala-Ala-Ala is not significantly different from the KM-value for the wild-type enzyme, kcat is significantly reduced) [Onoe 2002]
Subunits in Pyrococcus horikoshii: x * 36900, wild-type enzyme, mutant enzymes D173N, E205Q and E206Q, SDS-PAGE [Onoe 2002]; octamer (8 * 42000, SDS-PAGE) [Mori 2005]; octamer (8 * 41000, SDS-PAGE) [Mori 2005]; oligomer (x * 36900, SDS-PAGE) [Ando 1999]
Molecular weight in Pyrococcus horikoshii: 36900 Da (x * 36900, wild-type enzyme, mutant enzymes D173N, E205Q and E206Q, SDS-PAGE) [Onoe 2002]; 41000 Da (8 * 41000, SDS-PAGE) [Mori 2005]; 42000 Da (8 * 42000, SDS-PAGE) [Mori 2005]; 330000 Da (gel filtration) [Mori 2005]; 36900 Da (x * 36900, SDS-PAGE) [Ando 1999]; 440000 Da (gel filtration, HPLC) [Ando 1999]
pH optimum in Pyrococcus horikoshii: 7.5 (assay at) [Onoe 2002]; 7-7.5 [Mori 2005]; 7.5 [Ando 1999]
pH range in Pyrococcus horikoshii: 6.3-8.5 (pH 6.3: about 20% of maximal activity, pH 8.5: about 55% of maximal activity) [Mori 2005]; 6.3-8.5 (pH 6.3: about 20% of maximal activity, pH 8.5: about 70% of maximal activity) [Mori 2005]; 7-8.3 (pH 6.5: about 20% of maximal activity, pH 7.0: about 90% of maximal activity, pH 8.3: about 50% of maximal activity) [Ando 1999]
Temperature optimum in Pyrococcus horikoshii: 85 °C (assay at) [Onoe 2002, Mori 2005]; 100 °C [Mori 2005]; 95 °C [Ando 1999]
Temperature range in Pyrococcus horikoshii: 80-110 °C (80°C: about 50% of maximal activity, 110°C: about 70% of maximal activity) [Mori 2005]; 85-110 °C (85°C: about 40% of maximal activity, 110°C: about 90% of maximal activity) [Mori 2005]; 85-98 °C (85°C: about 35% of maximal activity, 98°C: about 85% of maximal activity) [Ando 1999]
Thermal stability in Pyrococcus horikoshii: 98 °C (2 h, over 70% of the activbity remains) [Mori 2005]; 98 °C (2 h, over 70% of the activity remains) [Mori 2005]; 90 °C (2 h, about 20% loss of activity) [Ando 1999]; 95 °C (about 15% loss of activity after 1 h, about 70% loss of activity after 2 h) [Ando 1999]
Crystal structure in Pyrococcus horikoshii: sitting drop method, crystallized in the native and selenomethionine-substituted state, resolution of 3 A [Porciero 2005]
Cloning in Pyrococcus horikoshii: overexpressed in Escherichia coli [Porciero 2005]; expression in Escherichia coli [Mori 2005, Ando 1999]

Enzyme: EC 3.4.11.B4: Pyrococcus horikoshii deblocking aminopeptidase.
Class: Hydrolases > Acting on peptide bonds (peptidases) > Aminopeptidases
Synonyms: DAP1, DAP2, DAP3, DAPPh, DAPPh2, DAPPh3, deblocking aminopeptidase, PH0519, PH1527, PH1821
Protein in Pyrococcus horikoshii: PH0519 (O58255), frvX (O59196), PH1821 (O59485) [Porciero 2005]; PH0519 (O58255) [Onoe 2002, Ando 1999]; frvX (O59196), PH1821 (O59485) [Mori 2005]
Names used in Pyrococcus horikoshii: DAP1 [Porciero 2005]; DAP2 [Porciero 2005]; DAP3 [Porciero 2005]; deblocking aminopeptidase [Porciero 2005, Onoe 2002, Mori 2005]; PH0519 [Porciero 2005, Onoe 2002, Ando 1999]; PH1527 [Porciero 2005, Mori 2005]; PH1821 [Porciero 2005, Mori 2005]; DAPPh [Onoe 2002]; DAPPh2 [Mori 2005]; DAPPh3 [Mori 2005]

References:
[Porciero 2005] Porciero, S.; Receveur-Bréchot, V.; Mori, K.; Franzetti, B.; Roussel, A. Expression, purification, crystallization and preliminary crystallographic analysis of a deblocking aminopeptidase from Pyrococcus horikoshii (2005), Acta Crystallogr. Sect. F, 61, 239-242.
[Onoe 2002] Onoe, S.; Ando, S.; Ataka, M.; Ishikawa, K. Active site of deblocking aminopeptidase from Pyrococcus horikoshii (2002), Biochem. Biophys. Res. Commun., 290, 994-997.
[Mori 2005] Mori, K.; Ishikawa, K. New deblocking aminopeptidases from Pyrococcus horikoshii (2005), Biosci. Biotechnol. Biochem., 69, 1854-1860.
[Ando 1999] Ando, S.; Ishikawa, K.; Ishida, H.; Kawarabayasi, Y.; Kikuchi, H.; Kosugi, Y. Thermostable aminopeptidase from Pyrococcus horikoshii (1999), FEBS Lett., 447, 25-28.